Complex: SNARE complex (Stx3, Snap25, Vamp2, Cplx1)
Species: Rattus norvegicus
Database: CORUM
Description: SNARE (N-ethylmaleimide-sensitive factor attachment protein receptor) complexes are responsible for membrane fusion in the secretory pathway.
Functions: vesicle fusion; synaptic vesicle transport; synaptic vesicle exocytosis
Cell line: eye
Purification: coimmunoprecipitation
Reference: PMID 8824312

Subunits (4):
- Vamp2 (vesicle-associated membrane protein 2): Vesicle-associated membrane protein 2
- Snap25 (synaptosome associated protein 25): Synaptosomal-associated protein 25
- Cplx1 (complexin 1): Complexin-1
- Stx3 (syntaxin 3): Syntaxin-3
